EC 3.1.13.4: poly(A)-specific ribonuclease (BRENDA) (part 3 of 4)
Reaction: exonucleolytic cleavage of poly(A) to 5'-AMP

He, G.J.; Yan, Y.B. Self-association of poly(A)-specific ribonuclease (PARN) triggered by the R3H domain (2014), Biochim. Biophys. Acta, 1844, 2077-2085.
Organisms: Homo sapiens
Protein: PARN (O95453)
Subunits: tetramer (4 * 74000, calculated. Poly(A)-specific ribonuclease PARN can self-associate into tetramer and high-order oligomers both in vitro and in living cells. PARN oligomerization is triggered by the R3H domain,which leads to the solvent-exposed Trp219 fluorophore to become buried in a solvent-inaccessible microenvironment. The RRM and C-terminal domains are involved in modulating the dissociation rate of the tetrameric PARN. Tetramerization does not affect the catalytic behavior of the full-length PARN and truncated enzymes containing the RRM domain. Tetramerization significantly enhances the catalytic activity and processivity of the truncated form with the removal of the RRM and C-terminal domains)
Molecular weight: 74000 Da (4 * 74000, calculated. Poly(A)-specific ribonuclease PARN can self-associate into tetramer and high-order oligomers both in vitro and in living cells. PARN oligomerization is triggered by the R3H domain,which leads to the solvent-exposed Trp219 fluorophore to become buried in a solvent-inaccessible microenvironment. The RRM and C-terminal domains are involved in modulating the dissociation rate of the tetrameric PARN. Tetramerization does not affect the catalytic behavior of the full-length PARN and truncated enzymes containing the RRM domain. Tetramerization significantly enhances the catalytic activity and processivity of the truncated form with the removal of the RRM and C-terminal domains); 290000 Da (gel filtration, full length enzyme)
Cloning: expression in HEK-293T cells

Yoda, M.; Cifuentes, D.; Izumi, N.; Sakaguchi, Y.; Suzuki, T.; Giraldez, A.J.; Tomari, Y. Poly(A)-specific ribonuclease mediates 3-end trimming of Argonaute2-cleaved precursor microRNAs (2013), Cell Rep., 5, 715-726.
Organisms: Homo sapiens
Natural substrates and products: enzyme is involved in processing of microRNA. Upon leavage of the 3' arm of the pre-miR-451 precursor hairpin by Argonaute2, the 3' end of the cleaved pre-miR-451 intermediate is then trimmed to the mature length by poly(A)-specific ribonuclease PARN. Trimming requires a 3'-5' exonucleolytic activity, prefers adenosine to uridine and depends on the presence of Mg2+
Source tissue: HEK-293T cell; HeLa-S3 cell; K-562 cell

Hirayama, T.; Matsuura, T.; Ushiyama, S.; Narusaka, M.; Kurihara, Y.; Yasuda, M.; Ohtani, M.; Seki, M.; Demura, T.; Nakashita, H.; Narusaka, Y.; Hayashi, S. A poly(A)-specific ribonuclease directly regulates the poly(A) status of mitochondrial mRNA in Arabidopsis (2013), Nat. Commun., 4, 2247.
Organisms: Arabidopsis thaliana
Protein: PARN (Q9LG26)
Function: physiological function (isoform AHG2 directly regulates the poly(A) tract of mitochondrial mRNA in conjunction with a bacterial-type poly(A) polymerase, AGS1. A ribonuclease-deficient mutant accumulates polyadenylated mitochondrial mRNA and shows defects in mitochondrial protein complex levels. Mutations of AGS1 suppress the AHG2 mutant phenotype. Mitochondrial localizations of AHG2 and AGS1 are required for their functions in the regulation of the poly(A) tract of mitochondrial mRNA)
Localisation: mitochondrion (mitochondrial localizations of isoform AHG2 and poly(A) polymerase AGS1 are required for their functions in the regulation of the poly(A) tract of mitochondrial mRNA)
Names used: AHG2; PARN

Vlachakis, D.; Pavlopoulou, A.; Tsiliki, G.; Komiotis, D.; Stathopoulos, C.; Balatsos, N.; Kossida, S. An integrated in silico approach to design specific inhibitors targeting human poly(A)-specific ribonuclease (2012), PLoS ONE, 7, e51113.
Organisms: Homo sapiens
Protein: PARN (O95453)
Inhibitors (-): poly[2'-O-(2,4-dinitrophenyl)]poly-(A) (competitive)
Ki: 0.098 mM for poly[2'-O-(2,4-dinitrophenyl)]poly-(A) (pH not specified in the publication, temperature not specified in the publication)
Crystal structure: in silico model for catalytic mechanism and development of a 3D pharmacophore model. Residues Arg99 and Gln109 are involved in the regulation of catalysis. The natural preference of the enzyme for poly(A) is based on favorable biophysical electrostatic and hydrophobic interactions

Romano, M.; Van De Weerd, R.; Brouwer, F.; Roviello, G.; Lacroix, R.; Sparrius, M.; Van Den Brink-Van Stempvoort, G.; Maaskant, J.; Van Der Sar, A.; Appelmelk, B.; Geurtsen, J.; Berisio, R. Structure and function of RNase AS, a polyadenylate-specific exoribonuclease affecting mycobacterial virulence in vivo (2014), Structure, 22, 719-730.
Organisms: Mycobacterium marinum
Protein: MMAR_3223 (B2HGU6)
Substrates and products: (A)12 + H2O -> AMP (product: full degradation of substrate); AAAACAAAAA + H2O -> AMP + ? (product: plus a further degradation product containing four A nucleotides and one C nucleotide); enzyme shows strong specificity toward polyadenylate nucleotides, no degradation of poly(C), poly(G), and poly(U) substrates; poly(A) + H2O -> AMP + ? (product: no accumulation of polynucleotides)
Function: physiological function (infection of zebra fish with a RNase AS deletion mutant strain is reduced to 4.7% of wild-type. The knockout can be complemented by Mycobacterium tuberculosis gene rv2179c encoding a 3'-5' exoribonuclease)
Variants: H140A (complete loss of activity)
Subunits: dimer (2 * 18500, calculated)
Molecular weight: 18500 Da (2 * 18500, calculated); 38460 Da (gel filtration coupled with multiangle light scattering)
Crystal structure: to 2.1 A resolution, one dimer per asymmetric unit
Names used: MMAR_3223; RNase AS

Kim, J.; Sambalkhundev, G.O.; Kim, S.; Son, J.; Han, A.R.; Ko, S.M.; Hwang, K.Y.; Lee, W.C. Processing of A-form ssDNA by cryptic RNase H fold exonuclease PF2046. (2016), Arch. Biochem. Biophys., 606, 143-150 .
Organisms: Pyrococcus furiosus, Pyrococcus furiosus ATCC 43587, Pyrococcus furiosus JCM 8422, Pyrococcus furiosus Vc1
Protein: PF2046 (Q8TZE9) [Pyrococcus furiosus, Pyrococcus furiosus ATCC 43587, Pyrococcus furiosus JCM 8422, Pyrococcus furiosus Vc1]
Natural substrates and products: RNase H fold protein PF2046 of Pyrococcus furiosus is a 3'-5' ssDNA exonuclease that cleaves after the second nucleotide from the 3' end of ssDNA and prefers poly-dT over poly-dA as a substrate [Pyrococcus furiosus, Pyrococcus furiosus ATCC 43587, Pyrococcus furiosus Vc1, Pyrococcus furiosus JCM 8422]
Function: in the structure of PF2046 complexed with an oligonucleotide of four thymidine nucleotides (dT4), PF2046 accommodates dT4 tightly in a groove and imposes steric hindrance on dT4 mainly by residue Phe220 such that dT4 assumes the A-form. As poly-dA prefer B-form due to the stereochemical restrictions, the A-form ssDNA binding by PF2046 disfavors the processing of poly-dA. Phe220 variants display reduced activity toward poly-dA and the A-form appears to be a prerequisite for the processing by PF2046 [Pyrococcus furiosus]
Crystal structure: enzyme PF2046 complexed with an oligonucleotide of four thymidine nucleotides (dT4), X-ray diffraction structure determination and analysis [Pyrococcus furiosus]
Cloning: gene PF2046 [Pyrococcus furiosus]
Names used: PF2046 [Pyrococcus furiosus]; RNase H [Pyrococcus furiosus]

He, G.; Yan, Y. Contributions of the C-terminal domain to poly(A)-specific ribonuclease (PARN) stability and self-association (2019), Biochem. Biophys. Rep., 18, 100626 .
Organisms: Homo sapiens
Protein: PARN (O95453)
Metals and ions: K+ K+ is essential to PARN activity and acts as an allosteric activator of PARN with multiple binding sites. K+ induces additional regular secondary structures and enhances PARN stability against heat-induced inactivation, unfolding and aggregation; Mg2+ required
Function: the C-terminal domain (CTD) prevents PARN from thermal inactivation but promotes thermal aggregation to initiate at a temperature much lower than that required for inactivation and unfolding; physiological function poly(A)-specific ribonuclease (PARN) catalyzes the degradation of mRNA poly(A) tail to regulate translation efficiency and mRNA decay in higher eukaryotic cells. PARN has the unique properties of 5'-cap-binding ability, high activity, allosteric regulation, processive catalysis and highly regulated deadenylation in the cells
Subunits: homodimer PARN mainly exists as a homodimer in solutions, while it can also associate into larger oligomers via its R3H domain; More full-length PARN is a multi-domain protein containing the catalytic nuclease domain, the R3H domain, the RRM domain and the C-terminal intrinsically unstructured domain (CTD). Impact of CTD on PARN stability and aggregatory potency, comparing the thermal inactivation and denaturation behaviors of full-length PARN with two N-terminal fragments lacking CTD. K+ induces additional regular secondary structures and enhances PARN stability against heat-induced inactivation, unfolding and aggregation. The CTD prevents PARN from thermal inactivation but promotes thermal aggregation to initiate at a temperature much lower than that required for inactivation and unfolding. Domain architecture of PARN and effects of K+ on p74, p60 and p46 secondary and tertiary structures, overview
Temperature optimum: 37 assay at
Stability: K+ induces additional regular secondary structures and enhances PARN stability against heat-induced inactivation, unfolding and aggregation
Cloning: gene PARN, recombinant expression of His-tagged enzyme in Escherichia coli strain BL21(DE3)
Purification: recombinant His-tagged enzyme from Escherichia coli strain BL21(DE3) by nickel affinity chromatography and gel filtration
Names used: PARN
Temperature Stability [°C]: 30 50 stable at; 55 85 thermal denaturation of PARN in presence or absence of K+, overview
pH Optimum: 7 assay at

Zhang, L.; Yan, Y. Depletion of poly(A)-specific ribonuclease (PARN) inhibits proliferation of human gastric cancer cells by blocking cell cycle progression (2015), Biochim. Biophys. Acta, 1853, 522-534 .
Organisms: Homo sapiens
Protein: PARN (O95453)
Activators (+): p21 3'-UTR triggers the action of PARN in the AGS cells
Function: malfunction (depletion of poly(A)-specific ribonuclease (PARN) inhibits proliferation of human gastric cancer cells by blocking cell cycle progression. PARN depletion leads to cell cycle arrest by upregulating p21 expression, stabilizes the p21 mRNA (one of the key regulators in cell growth and survival), and promotes cell death, but does not affect the formation of RNA granules); physiological function (the action of PARN strongly relies on protein expression profiles of the cells, which leads to heterogeneity in the stability of PARN-targeted mRNAs)
Source tissue: AGS cell; gastric cancer cell (poly(A)-specific ribonuclease (PARN) is upregulated in gastric tumor tissues and gastric cancer cell lines MKN28 and AGS, determination of the expression level of PARN in human gastric cancer cells and tissues by quantitative real-time PCR expression analysis); MKN-28 cell
Variants: stable knockdown of the endogenous PARN in the gastric cancer MKN28 and AGS cells. PARN depletion significantly inhibits the proliferation of the two types of gastric cancer cells and promotes cell death, but does not significantly affect cell motility and invasion. The depletion of PARN arrests the gastric cancer cells at the G0/G1 phase by upregulating the expression levels of p53 and p21 but not p27. The mRNA stability of p53 is unaffected by PARN-knockdown in both types of cells. A significant stabilizing effect of PARN-depletion on p21 mRNA is observed in the AGS cells but not in the MKN28 cells
Cloning: gene PARN, quantitative real-time PCR expression analysis
Names used: PARN

Niedzwiecka, A.; Nilsson, P.; Worch, R.; Stepinski, J.; Darzynkiewicz, E.; Virtanen, A. Molecular recognition of mRNA 5' cap by 3' poly(A)-specific ribonuclease (PARN) differs from interactions known for other cap-binding proteins (2016), Biochim. Biophys. Acta, 1864, 331-345 .
Organisms: Homo sapiens
Protein: PARN (O95453)
Substrates and products: molecular mechanism of 5' cap recognition by PARN, overview. The PARN cap-binding site is bipartite: Trp475 constitutes the essential binding surface for m7G, while the first transcribed nucleoside is bound by the nuclease domain. The enzyme interacts with m7GpppG, m7Gpppm2'OG, m7GTP, GpppG(macro), GpppG(micro), m2_2.7GTP, and m3_2.2.7GTP. Role of His449 in mRNA 5' cap binding, involvement of His449 in sustaining the proper specificity of the enzyme, overview
KM: model of cooperative ligand binding by PARN dimer, binding kinetics, dissociation constants, and thermodynamics, detailed overview
Function: poly(A)-specific ribonuclease (PARN) is a dimeric exoribonuclease that efficiently degrades mRNA 3' poly(A) tails while also simultaneously interacting with the mRNA 5' cap. The mRNA 5' cap structure plays a pivotal role in coordination of eukaryotic translation and mRNA degradation. Molecular recognition of mRNA 5' cap by 3' poly(A)-specific ribonuclease (PARN) differs from interactions known for other cap-binding proteins: 1. the auxiliary biological function of 5' cap binding by the 3' degrading enzyme is accomplished by negative cooperativity of PARN dimer subunits, 2. non-coulombic interactions are major factors in the complex formation, and 3. PARN has versatile activity toward alternative forms of the cap. These characteristics contribute to stabilization of the PARN-cap complex needed for the deadenylation processivity. Fluorescence and NMR spectroscopic analysis. Model of cooperative ligand binding by PARN dimer. Enzyme-ligand (cap and cap analogues) interaction analysis by surface plasmon resonance, local conformational changes of PARN upon 5' mRNA cap binding, small increase in the beta-strand and coil contributions and complex formation in the vicinity of the residues Trp475 and Asp478. PARN seems to recognize the 5' cap in a simple fashion by virtue of the single-sided stacking that is unique among cap-binding proteins
Variants: H449A (site-directed mutagenesis, the mutant shows loss of the negative cooperativity between the PARN dimer subunits that is evident for the m7GpppG and m7GTP binding by the wild-type protein)
Subunits: dimer (secondary structure content predictions for full-length PARN)
Molecular weight: 152400 Da (recombinant His-tagged enzyme)
Cloning: gene PARN, recombinant expression of His-tagged enzyme in Escherichia coli strain BL21(DE3)
Purification: recombinant His-tagged enzyme from Escherichia coli strain BL21(DE3) by metal affinity chromatography
Names used: PARN

Jadhav, G.; Kaur, I.; Maryati, M.; Airhihen, B.; Fischer, P.; Winkler, G. Discovery, synthesis and biochemical profiling of purine-2,6-dione derivatives as inhibitors of the human poly(A)-selective ribonuclease Caf1 (2015), Bioorg. Med. Chem. Lett., 25, 4219-4224 .
Organisms: Homo sapiens
Protein: PARN (O95453), CNOT7 (Q9UIV1)
Natural substrates and products: shortening of the poly(A) tail is performed by the multi-subunit Ccr4-Not deadenylase, which contains the Caf1 (Pop2) and Ccr4 catalytic components, and poly(A)-specific ribonuclease (PARN)
Metals and ions: Mg2+ (two Mg2+ ions present in the active sites of the ribonucleases of multi-subunit Ccr4-Not deadenylase and are required for RNA cleavage)
Inhibitors (-): 1-hydroxy-3-(3-methylbutyl)-7-(2-phenylethyl)-3,7-dihydro-1H-purine-2,6-dione; 1-hydroxy-3-methyl-7-(2-phenylethyl)-3,7-dihydro-1H-purine-2,6-dione; 1-hydroxy-3-nonyl-7-(2-phenylethyl)-3,7-dihydro-1H-purine-2,6-dione; 1-hydroxy-3-pentyl-7-(2-phenylethyl)-3,7-dihydro-1H-purine-2,6-dione; 1-hydroxy-3-[(morpholin-4-yl)methyl]-7-(2-phenylethyl)-3,7-dihydro-1H-purine-2,6-dione; 1-hydroxy-7-(2-phenylethyl)-3,7-dihydro-1H-purine-2,6-dione; 1-hydroxy-7-(2-phenylethyl)-3-(3-phenylpropyl)-3,7-dihydro-1H-purine-2,6-dione; 1-hydroxy-7-(phenoxymethyl)-3,7-dihydro-1H-purine-2,6-dione; 1-hydroxy-7-(pyridin-2-yl)-3,7-dihydro-1H-purine-2,6-dione; 1-hydroxy-7-(pyridin-3-yl)-3,7-dihydro-1H-purine-2,6-dione; 1-hydroxy-7-(pyridin-4-yl)-3,7-dihydro-1H-purine-2,6-dione; 1-hydroxy-7-phenyl-3,7-dihydro-1H-purine-2,6-dione; 1-hydroxy-7-[(pyridin-2-yl)methyl]-3,7-dihydro-1H-purine-2,6-dione; 1-hydroxy-7-[(thiophen-2-yl)methyl]-3,7-dihydro-1H-purine-2,6-dione; 3-benzyl-1-hydroxy-7-(2-phenylethyl)-3,7-dihydro-1H-purine-2,6-dione; 3-decyl-1-hydroxy-7-(2-phenylethyl)-3,7-dihydro-1H-purine-2,6-dione; 3-dodecyl-1-hydroxy-7-(2-phenylethyl)-3,7-dihydro-1H-purine-2,6-dione; 3-ethyl-1-hydroxy-7-(2-phenylethyl)-3,7-dihydro-1H-purine-2,6-dione; 3-hydroxy-6,7,8,9-tetrahydropyrido[2,1-f]purine-2,4(1H,3H)-dione; 3-[2-(dimethylamino)ethyl]-1-hydroxy-7-(2-phenylethyl)-3,7-dihydro-1H-purine-2,6-dione; 6-hydroxy-1-(2-phenylethyl)-1,4-dihydro-5H-imidazo[4,5-b]pyridin-5-one; 7-(2-butoxyethyl)-1-hydroxy-3,7-dihydro-1H-purine-2,6-dione; 7-benzyl-1-hydroxy-3,7-dihydro-1H-purine-2,6-dione; 7-benzyl-1-[(prop-2-en-1-yl)oxy]-3,7-dihydro-1H-purine-2,6-dione; 7-benzyl-3,7-dihydro-1H-purine-2,6-dione; discovery, synthesis and biochemical profiling of purine-2,6-dione derivatives as inhibitors of the human poly(A)-selective ribonuclease Caf1. Possible interaction modes of 3-hydroxy-pyrimidine-2,4-dione compounds with two divalent metal ions in the active site of Caf1, overview; NSC-104148; NSC-116567; NSC-193557; NSC-85703; NSC-86353 (substitution of the benzyl moiety with a methyl group at the N7 position (NSC-85703) reduces the inhibitory activity over 10fold)
IC50: 0.00059 mM for 3-[2-(dimethylamino)ethyl]-1-hydroxy-7-(2-phenylethyl)-3,7-dihydro-1H-purine-2,6-dione (pH and temperature not specified in the publication); 0.0015 mM for 7-benzyl-1-hydroxy-3,7-dihydro-1H-purine-2,6-dione (pH and temperature not specified in the publication); 0.0017 mM for 1-hydroxy-3-(3-methylbutyl)-7-(2-phenylethyl)-3,7-dihydro-1H-purine-2,6-dione (pH and temperature not specified in the publication); 0.0021 mM for 1-hydroxy-7-(2-phenylethyl)-3-(3-phenylpropyl)-3,7-dihydro-1H-purine-2,6-dione (pH and temperature not specified in the publication); 0.0036 mM for 1-hydroxy-7-[(thiophen-2-yl)methyl]-3,7-dihydro-1H-purine-2,6-dione (pH and temperature not specified in the publication); 0.004 mM for 1-hydroxy-7-[(pyridin-2-yl)methyl]-3,7-dihydro-1H-purine-2,6-dione (pH and temperature not specified in the publication); 0.0048 mM for 1-hydroxy-3-pentyl-7-(2-phenylethyl)-3,7-dihydro-1H-purine-2,6-dione (pH and temperature not specified in the publication); 0.0066 mM for 1-hydroxy-7-(pyridin-3-yl)-3,7-dihydro-1H-purine-2,6-dione (pH and temperature not specified in the publication); 0.0087 mM for 1-hydroxy-3-[(morpholin-4-yl)methyl]-7-(2-phenylethyl)-3,7-dihydro-1H-purine-2,6-dione (pH and temperature not specified in the publication); 0.0093 mM for 1-hydroxy-3-methyl-7-(2-phenylethyl)-3,7-dihydro-1H-purine-2,6-dione (pH and temperature not specified in the publication); 0.0099 mM for 1-hydroxy-3-nonyl-7-(2-phenylethyl)-3,7-dihydro-1H-purine-2,6-dione (pH and temperature not specified in the publication); 0.0104 mM for 1-hydroxy-7-phenyl-3,7-dihydro-1H-purine-2,6-dione (pH and temperature not specified in the publication); 0.0106 mM for 1-hydroxy-7-(phenoxymethyl)-3,7-dihydro-1H-purine-2,6-dione (pH and temperature not specified in the publication); 0.0106 mM for 1-hydroxy-7-(pyridin-2-yl)-3,7-dihydro-1H-purine-2,6-dione (pH and temperature not specified in the publication); 0.0122 mM for 3-ethyl-1-hydroxy-7-(2-phenylethyl)-3,7-dihydro-1H-purine-2,6-dione (pH and temperature not specified in the publication); 0.0133 mM for 1-hydroxy-7-(2-phenylethyl)-3,7-dihydro-1H-purine-2,6-dione (pH and temperature not specified in the publication); 0.0145 mM for 3-benzyl-1-hydroxy-7-(2-phenylethyl)-3,7-dihydro-1H-purine-2,6-dione (pH and temperature not specified in the publication); 0.0151 mM for 6-hydroxy-1-(2-phenylethyl)-1,4-dihydro-5H-imidazo[4,5-b]pyridin-5-one (pH and temperature not specified in the publication); 0.0206 mM for 7-(2-butoxyethyl)-1-hydroxy-3,7-dihydro-1H-purine-2,6-dione (pH and temperature not specified in the publication); 0.0207 mM for 3-decyl-1-hydroxy-7-(2-phenylethyl)-3,7-dihydro-1H-purine-2,6-dione (pH and temperature not specified in the publication); 0.0228 mM for NSC-86353 (pH and temperature not specified in the publication); 0.0233 mM for 1-hydroxy-7-(pyridin-4-yl)-3,7-dihydro-1H-purine-2,6-dione (pH and temperature not specified in the publication); 0.0239 mM for 3-[2-(dimethylamino)ethyl]-1-hydroxy-7-(2-phenylethyl)-3,7-dihydro-1H-purine-2,6-dione (pH and temperature not specified in the publication); 0.0282 mM for 3-hydroxy-6,7,8,9-tetrahydropyrido[2,1-f]purine-2,4(1H,3H)-dione (pH and temperature not specified in the publication); 0.0287 mM for NSC-116567 (pH and temperature not specified in the publication); 0.0295 mM for 3-dodecyl-1-hydroxy-7-(2-phenylethyl)-3,7-dihydro-1H-purine-2,6-dione (pH and temperature not specified in the publication); 0.0386 mM for NSC-104148 (pH and temperature not specified in the publication); 0.0841 mM for 1-hydroxy-7-phenyl-3,7-dihydro-1H-purine-2,6-dione (pH and temperature not specified in the publication); 0.119 mM for 1-hydroxy-7-(pyridin-2-yl)-3,7-dihydro-1H-purine-2,6-dione (pH and temperature not specified in the publication); 0.125 mM for 1-hydroxy-7-(pyridin-3-yl)-3,7-dihydro-1H-purine-2,6-dione (pH and temperature not specified in the publication); 0.245 mM for 1-hydroxy-7-(pyridin-4-yl)-3,7-dihydro-1H-purine-2,6-dione (pH and temperature not specified in the publication)
IC50: 0.251 mM for NSC-85703 (pH and temperature not specified in the publication); 0.525 mM for NSC-193557 (pH and temperature not specified in the publication); 1 mM for 7-benzyl-1-[(prop-2-en-1-yl)oxy]-3,7-dihydro-1H-purine-2,6-dione (above, pH and temperature not specified in the publication); 1 mM for 7-benzyl-3,7-dihydro-1H-purine-2,6-dione (above, pH and temperature not specified in the publication)
Function: physiological function (in eukaryotic cells, cytoplasmic mRNA is characterized by the presence of a 3' poly(A) tail. The median length of the tail varies from 27 to 28 nucleotides in yeast to 60-100 nucleotides in mammalian cells.The tail is important for the control of gene expression, enzymatic shortening of the poly(A) tail (deadenylation) can initiate mRNA degradation and repress translation. An important enzyme involved in cytoplasmic deadenylation is the multi-component Ccr4-Not complex. In addition to six noncatalytic subunits, the complex contains two subunits with ribonuclease activity: both Caf1 and Ccr4 display Mg2+-dependent 3'-'-5' exoribonuclease activity with a preference for poly(A). While the enzymatic activity of Caf1 is associated with an RNAse D/DEDD (Asp-Glu-Asp-Asp) domain, the enzymatic activity of Ccr4 is provided by an EEP (endonuclease-exonuclease-phosphatase) domain)
Names used: BTG1-binding factor 1 (UniProt); Caf1; CCR4-associated factor 1 (UniProt); CCR4-NOT transcription complex subunit 7 (UniProt); PARN; poly(A)-selective ribonuclease

Dhanraj, S.; Gunja, S.M.; Deveau, A.P.; Nissbeck, M.; Boonyawat, B.; Coombs, A.J.; Renieri, A.; Mucciolo, M.; Marozza, A.; Buoni, S.; Turner, L.; Li, H.; Jarrar, A.; Sabanayagam, M.; Kirby, M.; Shago, M.; Pinto, D.; Berman, J.N.; Scherer, S.W.; Virtanen, A.; Dror, Y. Bone marrow failure and developmental delay caused by mutations in poly(A)-specific ribonuclease (PARN) (2015), J. Med. Genet., 52, 738-748 .
Organisms: Homo sapiens
Protein: PARN (O95453)
Natural substrates and products: Poly(A)-specific ribonuclease (PARN) is a deadenylase that processes mRNAs and non-coding RNA
Function: malfunction (mutations in PARN in patients with haematological and neurological manifestations. Large monoallelic deletions in PARN in four patients with developmental delay or mental illness. One patient in particular has a severe neurological phenotype, central hypomyelination and bone marrow failure. This patient has an additional missense mutation on the non-deleted allele and severely reduced PARN protein and deadenylation activity. Cells from this patient have impaired oligoadenylation of specific H/ACA box small nucleolar RNAs. Importantly, PARN-deficient patient cells manifest short telomeres and an aberrant ribosome profile similar to those described in some variants of dyskeratosis congenita. Knocking down PARN in human marrow cells impaires haematopoiesis. Biallelic mutations in PARN results in severely reduced protein level. PARN-deficient patient cells manifest PARN-associated defects in snoRNA and scaRNA trimming and aberrant ribosome profile. Phenotypes, detailed overview); physiological function (deadenylation regulates RNA function and fate. Poly(A)-specific ribonuclease (PARN) is a deadenylase that processes mRNAs and non-coding RNA)
Source tissue: bone marrow cell
Cloning: gene PARN, DNA and amino acid sequence determination and analysis, genotyping, quantitative real-time PCR enzyme expression analysis
Names used: PARN

Maragozidis, P.; Papanastasi, E.; Scutelnic, D.; Totomi, A.; Kokkori, I.; Zarogiannis, S.G.; Kerenidi, T.; Gourgoulianis, K.I.; Balatsos, N.A. Poly(A)-specific ribonuclease and Nocturnin in squamous cell lung cancer prognostic value and impact on gene expression (2015), Mol. Cancer, 14, 187 .
Organisms: Homo sapiens
Protein: PARN (O95453)
Function: metabolism (the expression of several deadenylases is altered in squamous cell lung cancer, SCC. Quantitative real-time PCR shows that four deadenylases, PARN, CNOT6, CNOT7 and NOC, are differentially expressed in SCC clinical samples. PARN overexpression correlates with younger patient age and CNOT6 overexpression with non-metastatic tumors. Kaplan-Meier analysis suggests that increased levels of PARN and NOC correlate with significantly increased survival. The gene expression deregulation is functionally enriched for gene ontologies related to cell adhesion, cell junction, muscle contraction and metabolism)
Expression: up-regulated (the expression of several deadenylases is altered in squamous cell lung cancer, SCC. Quantitative real-time PCR shows that four deadenylases, PARN, CNOT6, CNOT7 and NOC, are differentially expressed in SCC clinical samples. PARN overexpression correlates with younger patient age and CNOT6 overexpression with non-metastatic tumors. Kaplan-Meier analysis suggests that increased levels of PARN and NOC correlate with significantly increased survival. The gene expression deregulation is functionally enriched for gene ontologies related to cell adhesion, cell junction, muscle contraction and metabolism)
Source tissue: lung; lung squamous cell carcinoma cell (the expression of deadenylase PARN is differentially expressed in SCC clinical samples. PARN overexpression correlates with younger patient age. Kaplan-Meier analysis suggests that increased levels of PARN correlates with significantly increased survival); squamous cell lung cancer cell (the expression of deadenylase PARN is differentially expressed in SCC clinical samples. PARN overexpression correlates with younger patient age. Kaplan-Meier analysis suggests that increased levels of PARN correlates with significantly increased survival)
Cloning: gene PARN, quantitative real-time PCR enzyme expression analysis
Application: diagnostics (clinical significance of deadenylases PARN and NOC on the survival in SCC diagnosed patients)
Names used: PARN

Moon, D.H.; Segal, M.; Boyraz, B.; Guinan, E.; Hofmann, I.; Cahan, P.; Tai, A.K.; Agarwal, S. Poly(A)-specific ribonuclease (PARN) mediates 3'-end maturation of the telomerase RNA component (2015), Nat. Genet., 47, 1482-1488 .
Organisms: Homo sapiens
Protein: PARN (O95453)
Function: malfunction (mutations in the PARN gene (encoding poly(A)-specific ribonuclease) cause telomere diseases including familial idiopathic pulmonary fibrosis and dyskeratosis congenita. PARN deficiency impairs telomere maintenance. Mechanism linking PARN mutations to telomere diseases, phenotype analysis, overview); physiological function (poly(A)-specific ribonuclease (PARN) mediates 3'-end maturation of the telomerase RNA component. PARN is required for removal of post-transcriptionally acquired oligo(A) tails that target nuclear RNAs for degradation. Diminished TERC levels and the increased proportion of oligo(A) forms of TERC are normalized by restoring PARN, which is limiting for TERC maturation in cells. Role for PARN in the biogenesis of TERC. TERC serves as the RNA template and scaffold for the telomerxadase reverse-transcriptase holoenzyme)
Names used: PARN

Anastasakis, D.; Skeparnias, I.; Shaukat, A.N.; Grafanaki, K.; Kanellou, A.; Taraviras, S.; Papachristou, D.J.; Papakyriakou, A.; Stathopoulos, C. Mammalian PNLDC1 is a novel poly(A) specific exonuclease with discrete expression during early development (2016), Nucleic Acids Res., 44, 8908-8920 .
Organisms: Homo sapiens, Mus musculus
Protein: PNLDC1 (Q8NA58) [Homo sapiens]; Pnldc1 (B2RXZ1) [Mus musculus]
Substrates and products: usage of synthetic oligoRNA substrates: N9A15, A12, U12, C12, G12 and dA12. Activity modulation experiments in the presence of m7G(5')ppp(5')G cap analogue. The recombinant enzyme exhibits specific deadenylation activity in vitro, with very high specificity for recognition of poly(A) or poly(dA) [Homo sapiens, Mus musculus]
Metals and ions: Mg2+ (required) [Homo sapiens, Mus musculus]
Function: isozyme PARN contains a characteristic nuclear localisation signal (NLS, residues 520-540), a carboxy terminal domain (CTD, 540-639) which are not conserved in PNLDC1 and additional regions, which are absent in PNLDC1. The RRM domain of PARN (445-520) is partially conserved in PNLDC1. HsPNLDC1 active site model, overview. RNA-binding sites of HsPNLDC1, comparison to HsPARN revealing similarities in the spatial arrangement of the catalytic DEDDh-motif and other RNA-interacting residues [Homo sapiens]; physiological function (PNLDC1 is a deadenylase that is excluded from the nucleus and most likely, its function occurs mainly in the endoplasmic reticulum) [Homo sapiens]; physiological function (PNLDC1 is a deadenylase that is excluded from the nucleus and most likely, its function occurs mainly in the endoplasmic reticulum. Pnldc1 is present in early mouse development) [Mus musculus]
Localisation: endoplasmic reticulum (PNLDC1 is localized predominantly in the endoplasmic reticulum) [Homo sapiens, Mus musculus]; membrane (residues 506-525 in HsPNLDC1-1 represent a putative transmembrane domain) [Homo sapiens]; not in nucleus [Homo sapiens, Mus musculus]
Source tissue: cell culture (differentiated cells express PNLDC1 only after demethylation) [Homo sapiens, Mus musculus]; embryonic stem cell (E14) [Mus musculus]; PNLDC1 is present in stem and germ cells and fades during embryogenesis and early differentiation. Pnldc1 is highly expressed in mouse embryonic stem cells (E14) and testes, whereas expression in skin, late embryos and ovaries is almost undetectable (albeit slightly higher in ovaries than other organs) [Mus musculus]; ovary (low expression level) [Mus musculus]; testis [Mus musculus]
Subunits: x * 61300, isozyme 1 of HsPNLDC1, sequence calculation, x * 60100, isozyme 2 of HsPNLDC1, sequence calculation [Homo sapiens]; x * 61300, MmPNLDC1, sequence calculation [Mus musculus]
pH optimum: 7 [Homo sapiens, Mus musculus]
Temperature optimum: 37 °C [Homo sapiens, Mus musculus]
Cloning: gene PNLDC1, human PNLDC1-1 and PNLDC1-2 exons arrangement, recombinant expression of EGFP-tagged enzyme in HEK-293 cells, enzyme HsPNLDC1 is produced in two isoforms by alternative splicing of the full-length transcript that contains 19 exons, the peptide residues 1-25 (MDVGADEFEESLPLLQELVQEADFV) of isoform 1 are replaced by the peptide residues 1-14 (MFCTRGLLFFAFLA) in isoform 2 (according to the NCBI annotation), recombinant expression of His-tagged enzyme in Escherichia coli [Homo sapiens]; gene PNLDC1, recombinant expression of EGFP-tagged enzyme in HEK-293 cells, mouse PNLDC1 has one predicted isoform, recombinant expression of His-tagged enzyme in Escherichia coli [Mus musculus]
Purification: recombinant His-tagged enzyme from Escherichia coli by nickel affinity chromatography [Homo sapiens, Mus musculus]
Names used: HsPNLDC1 [Homo sapiens]; PARN-like domain-containing protein 1 [Homo sapiens, Mus musculus]; PNLDC1 [Homo sapiens, Mus musculus]